Protein: CD93 (CD93 molecule)
Organism: Homo sapiens
Source: PhosphoSitePlus regulatory sites
Protein type: Cell adhesion; Membrane protein, integral
UniProt: Q9NPY3

Modified sites with a known effect (2):
- Y628 phosphorylation: PQNAADSySWVPERA | function: molecular association, regulation | process: cell motility, induced; cell adhesion, induced | protein binding: CBL (induced) | note: CD93 binds to Cbl inducing phosphorylation on tyrosine 774 of CBL | PMID 26848865
- Y644 phosphorylation: SRAMENQySPTPGTD | function: molecular association, regulation | process: cell motility, induced; cell adhesion, induced | protein binding: CBL (induced) | note: CD93 binds to Cbl inducing phosphorylation on tyrosine 774 of CBL | PMID 26848865
